Regulator: RFX5 (regulatory factor X5)
Species: Homo sapiens
Database: CollecTRI2
Regulator class: DNA-binding transcription factor
Content: signed links from curated resources and from text mining of abstracts (ExTRI2); counts in brackets are statements of an increase or a decrease

Activated targets (14):
- B2M (beta-2-microglobulin): ExTRI2; PMID 9806639
- CIITA (class II major histocompatibility complex transactivator): ExTRI2; PMID 12663676
- GLUD1 (glutamate dehydrogenase 1): ExTRI2; PMID 35739396
- HLA-DMA (major histocompatibility complex, class II, DM alpha): ExTRI2, TRRUST, DoRothEA_A (2 up, 0 down); PMID 11258423, 7495736
- HLA-DRA (major histocompatibility complex, class II, DR alpha): TRRUST, GOA, IntAct, SIGNOR, DoRothEA_A (4 up, 0 down); PMID 11258423, 10586057, 7744245
- HLA-E (major histocompatibility complex, class I, E): ExTRI2, HTRI, NTNU Curated; PMID 14678199, 10779326, 11258423, 9401005, 9806546
- HLA-F (major histocompatibility complex, class I, F): ExTRI2, HTRI; PMID 14678199
- KDM4A (lysine demethylase 4A): ExTRI2 (3 up, 0 down); PMID 32883983
- LINC00504 (long independently transcribed non-coding RNA 504): ExTRI2 (2 up, 0 down); PMID 34239305
- PHOSPHO1 (phosphoethanolamine/phosphocholine phosphatase 1): ExTRI2; PMID 35943680
- TH (tyrosine hydroxylase): ExTRI2; PMID 31188160
- TPP1 (tripeptidyl peptidase 1): ExTRI2 (3 up, 0 down); PMID 27840983
- YAP1 (Yes1 associated transcriptional regulator): ExTRI2 (2 up, 0 down); PMID 31096145
- YWHAQ (tyrosine 3-monooxygenase/tryptophan 5-monooxygenase activation protein theta): ExTRI2; PMID 31188160

Repressed targets (6):
- BAX (BCL2 associated X, apoptosis regulator): ExTRI2; PMID 31188160
- COL1A2 (collagen type I alpha 2 chain): ExTRI2, HTRI, TRRUST, NTNU Curated, DoRothEA_A (0 up, 8 down); PMID 16464847, 23079621, 12968017, 24709079, 15247294
- PCDHA12 (protocadherin alpha 12): ExTRI2; PMID 32952112
- PCDHA6 (protocadherin alpha 6): ExTRI2; PMID 32952112
- PCDHAC2 (protocadherin alpha subfamily C, 2): ExTRI2; PMID 32952112
- TP53 (tumor protein p53): ExTRI2; PMID 31188160, 32883983

Targets with no sign in the literature, given a positive sign by the database's default rules (27):
- CCL18 (C-C motif chemokine ligand 18): ExTRI2; PMID 35739396
- CD74 (CD74 molecule): DoRothEA_A
- CDKN2A (cyclin dependent kinase inhibitor 2A): ExTRI2; PMID 36428665
- CHAC1 (ChaC glutathione specific gamma-glutamylcyclotransferase 1): ExTRI2; PMID 36428665
- CR2 (complement C3d receptor 2): HTRI; PMID 12444129
- E2F1 (E2F transcription factor 1): ExTRI2; PMID 36428665
- F3 (coagulation factor III, tissue factor): ExTRI2; PMID 35291486
- HDAC2 (histone deacetylase 2): TRRUST; PMID 16464847
- HLA-C (major histocompatibility complex, class I, C): ExTRI2; PMID 11986307
- HLA-DMB (major histocompatibility complex, class II, DM beta): TRRUST, DoRothEA_A; PMID 11258423, 7495736
- HLA-DOA (major histocompatibility complex, class II, DO alpha): TRRUST, DoRothEA_A; PMID 11258423
- HLA-DOB (major histocompatibility complex, class II, DO beta): TRRUST, DoRothEA_A; PMID 11258423
- HLA-DPA1 (major histocompatibility complex, class II, DP alpha 1): TRRUST, DoRothEA_A; PMID 11258423
- HLA-DPB1 (major histocompatibility complex, class II, DP beta 1): TRRUST, DoRothEA_A; PMID 11258423
- HLA-DQA1 (major histocompatibility complex, class II, DQ alpha 1): TRRUST, DoRothEA_A; PMID 11258423
- HLA-DQA2 (major histocompatibility complex, class II, DQ alpha 2): TRRUST, DoRothEA_A; PMID 11258423
- HLA-DQB1 (major histocompatibility complex, class II, DQ beta 1): TRRUST, DoRothEA_A; PMID 11258423, 18723135
- HLA-DQB2 (major histocompatibility complex, class II, DQ beta 2): TRRUST; PMID 11258423
- HLA-DRB1 (major histocompatibility complex, class II, DR beta 1): TRRUST, DoRothEA_A; PMID 11258423, 18723135
- HLA-DRB3 (major histocompatibility complex, class II, DR beta 3): TRRUST, DoRothEA_A; PMID 11258423
- HLA-DRB4 (major histocompatibility complex, class II, DR beta 4): TRRUST, DoRothEA_A; PMID 11258423
- HLA-DRB5 (major histocompatibility complex, class II, DR beta 5): TRRUST, DoRothEA_A; PMID 11258423
- HLA-G (major histocompatibility complex, class I, G): ExTRI2; PMID 14678199
- IFNG (interferon gamma): TRRUST; PMID 12968017
- MSX1 (msh homeobox 1): ExTRI2; PMID 36428665
- RFX1 (regulatory factor X1): ExTRI2; PMID 20732328
- TRPM2 (transient receptor potential cation channel subfamily M member 2): ExTRI2; PMID 36428665
